Reaction class: C1x-C8x:*-*:C1x+C8y-C8x+C8y; C1x-C8x:*-*:C1x+N1y-C8x+N5y; C1y-C8y:*-*:C1x+C8y+N1y-C1x+C8y+N5y; N1y-N5y:*-*:C1x+C1x+C1y-C1x+C8x+C8y
KEGG reaction class RC01641 (atom-type changes at the reaction centre, the different atoms and the matched atoms)

Substrate-product pairs
- Ajmalicine / Serpentine
- Alstonine / Tetrahydroalstonine

Reactions
- Ajmalicine + [Reduced NADPH---hemoprotein reductase] + Oxygen <=> Serpentine + [Oxidized NADPH---hemoprotein reductase] + 2 H2O + 2 H+ (R05849)
- Tetrahydroalstonine + [Reduced NADPH---hemoprotein reductase] + Oxygen <=> Alstonine + [Oxidized NADPH---hemoprotein reductase] + 2 H2O + 2 H+ (R12282)

Pathways
- Indole alkaloid biosynthesis (rn00901)
- Metabolic pathways (rn01100)
- Biosynthesis of secondary metabolites (rn01110)

Orthologs
- alstonine synthase [EC:1.14.14.-] (K23494)
